Zhang2007 - Mechanism of DNA damage response (Model3) (BioModels BIOMD0000001010)

Organism: Homo sapiens
Publication: PMID 17245126
Annotated as: PW:0000718, PW:0001360

It's a mechanistic model explaining the impact of p53 on apoptosis decision. This model represents schema 3 of manuscript.

Compartments: cyt (size 1) GO:0005829; nuc (size 1) GO:0005634

Species
- p53 [nuc]: initial 0.36; UniProt P04637 TP53
- DNAdamage [nuc]: initial 0; fixed; NCIT:C16507
- MDM2 [cyt]: initial 0.71; UniProt Q00987 MDM2

Reactions
1. MDM2 production: (nothing) => MDM2 [cyt]
   modifier: p53 [nuc] (raises the rate)
   rate = mdm2_production(ks2, p53, m, Js2, ks2_, MDM2, ks2__)
2. MDM2 degradation: MDM2 [cyt] => (nothing)
   rate = cyt * kd2_0 * MDM2
3. p53 production: (nothing) => p53 [nuc]
   rate = nuc * Constant_flux__irreversible(ks53)
4. p53 degradation: p53 [nuc] => (nothing)
   rate = nuc * kd53_0 * p53

Rules and equations
- u = MDM2
- r = J2 / p53
- v = Q
- q = J1 / p53
- G_u_v_q_r = 2 * u * r / (v - u + v * q + u * r + ((v - u + v * q + u * r)^2 - 4 * u * r * (v - u))^0.5)
- kd53_0 = kd53 + kd53_ * G_u_v_q_r
- x = time - ModelValue_20
- heav_x = {0 if x < 0; otherwise {1 if x > 0; otherwise 0}}
- max = MAX(0, Dam0 - krepair * (time - Tdam))
- DNAdamage = heav_x * max
- kd2_0 = kd2 * (1 + DNAdamage)

Functions
- MAX(a, b) = {a if a >= b; otherwise b}
- Constant_flux__irreversible(v) = v
- mdm2_production(ks2, p53, m, Js2, ks2_1, mdm2, ks2_2) = ks2 + ks2_1 * p53 + ks2_2 * mdm2^m / (Js2^m + mdm2^m)

Parameters
kd53 (kd53') = 0.005; kd2 (kd2') = 1.4; ks2 (ks2') = 0.01; Js2 = 0.5; m = 4; Q = 0.5; J1 = 0.1; J2 = 0.1; krepair = 0.0021429; kd53_ (kd53'') = 0.1; ks2_ (ks2'') = 0.5; ks53 = 0.0276
ks2__ (ks2''') = 1; Tdam = 50; Dam0 = 0.07; ModelValue_20 (Initial for Tdam) = 50

Initial assignments
- ModelValue_20 = Tdam